A glycan

[Properties]
  Mass: 2217
  Composition: (Gal)8 (GalNAc)1 (GlcNAc)2 (LFuc)2

The glycan described above: (Gal)8 (GalNAc)1 (GlcNAc)2 (LFuc)2
KEGG glycan G11581

[Cross-references]
  GlyTouCan: G74871RC
  JCGGDB: JCGG-STR015639

[References]
  Delplace F et al. Species specificity of O-linked carbohydrate chains of the oviducal mucins in amphibians: structural analysis of neutral oligosaccharide alditols released by reductive beta-elimination from the egg-jelly coats of Rana clamitans. Biochem J 363:457-71 (2002) PMID:11964146
